Enzyme: Transferred to 1.14.14.149
EC 1.14.13.119
Class: Oxidoreductases > Acting on paired donors, with incorporation or reduction of molecular oxygen > With NADH or NADPH as one donor, and incorporation of one atom of oxygen into the other donor

## Reactions in KEGG
  5-Epiaristolochene + 2 [Reduced NADPH---hemoprotein reductase] + 2 Oxygen <=> Capsidiol + 2 [Oxidized NADPH---hemoprotein reductase] + 2 H2O (R09573)

## Comment
  Transferred entry: 5-epiaristolochene 1,3-dihydroxylase. Now EC 1.14.14.149, 5-epiaristolochene 1,3-dihydroxylase

## History
  EC 1.14.13.119 created 2011, deleted 2018
